MNXR186263: reaction in the MetaNetX namespace

Reaction: a 5-taurinomethyluridine in tRNA (MNXM1101026) + a 7,8-dihydrofolate (MNXM1101092) + GDP (MNXM1103285) + a reduced two electron carrier (MNXM36) + phosphate (MNXM9) = GTP (MNXM1103553) + a 5,10-methylenetetrahydrofolate (MNXM162297) + taurine (MNXM282) + tRNA-uridines (MNXM722279) + Acceptor (MNXM8975) + H2O (WATER)
Not balanced or not checked.
Compounds:
- a 5-taurinomethyluridine in tRNA (MNXM1101026; metacycM:tRNA-containing-5-taurinomethyluridine), C12H16N3O15P2S*2, charge -3, SMILES [*]OP(=O)([O-])OC[C@H]1O[C@@H](N2C=C(NCCCS(=O)(=O)[O-])C(=O)NC2=O)[C@H](O)[C@@H]1OP(=O)([O-])O[*]
- a 7,8-dihydrofolate (MNXM1101092; metacycM:DIHYDROFOLATE-GLU-N), C19H19N7O5*, charge -1, SMILES [*]C(=O)CC[C@H](NC(=O)C1=CC=C(NCC2=NC3=C(N=C(N)NC3=O)NC2)C=C1)C(=O)[O-]
- GDP (MNXM1103285; chebi:58189), C10H12N5O11P2, charge -3, SMILES NC1=NC2=C(N=CN2[C@@H]2O[C@H](COP(=O)([O-])OP(=O)([O-])[O-])[C@@H](O)[C@H]2O)C(=O)N1
- a reduced two electron carrier (MNXM36; metacycM:Donor-H2), H4*, charge 0, SMILES [H][*]([H])([H])[H]
- phosphate (MNXM9; chebi:43474), HO4P, charge -2, SMILES [H]OP(=O)([O-])[O-]
- GTP (MNXM1103553; chebi:37565), C10H12N5O14P3, charge -4, SMILES NC1=NC2=C(N=CN2[C@@H]2O[C@H](COP(=O)([O-])OP(=O)([O-])OP(=O)([O-])[O-])[C@@H](O)[C@H]2O)C(=O)N1
- a 5,10-methylenetetrahydrofolate (MNXM162297; metacycM:METHYLENE-THF-GLU-N), C20H21N7O5*, charge -1, SMILES [*]C(=O)CC[C@H](NC(=O)C1=CC=C(N2C[C@H]3CNC4=C(C(=O)NC(N)=N4)N3C2)C=C1)C(=O)[O-]
- taurine (MNXM282; chebi:507393), C2H7NO3S, charge 0, SMILES [NH3+]CCS(=O)(=O)[O-]
- tRNA-uridines (MNXM722279; seedM:cpd28592), C9H10N2O12P2*2, charge -2, SMILES [*]OP(=O)([O-])OC[C@H]1O[C@@H](N2C=CC(=O)NC2=O)[C@H](O)[C@@H]1OP(=O)([O-])O[*]
- Acceptor (MNXM8975; keggC:C00028)
- H2O (WATER; mnx:WATER), H2O, charge 0, SMILES [H]O[H]

The same reaction in each source database:
- ModelSEED rxn45371: H2O + GTP + Taurine + Acceptor + METHYLENE-THF-GLU-N + tRNA-uridines = Phosphate + GDP + 2 H+ + Donor-H2 + tRNA-containing-5-taurinomethyluridine + DIHYDROFOLATE-GLU-N
